tanespimycin
Rattus norvegicus, Comparative Toxicogenomics Database, MeSH C112765

Tanespimycin results in decreased expression of protein:
- Braf, Cdc25c, Igf1r, Kdr, Kit, Met, Pdgfrb (PMID 22810956)

Tanespimycin results in increased cleavage of protein:
- Casp3, Parp1 (PMID 22810956)

Tanespimycin results in increased activity of protein:
- Casp3 (PMID 18194434)

Tanespimycin results in decreased phosphorylation of protein:
- Nfkbia (PMID 22810956)

Tanespimycin results in increased expression of protein:
- Nfkbia (PMID 11835313)

Tanespimycin results in decreased expression of mRNA:
- Nos2 (PMID 11835313)

Interactions in context:
- tanespimycin results in decreased expression of and results in decreased phosphorylation of AKT1 protein (PMID 22810956)
- SH-6 compound promotes the reaction [tanespimycin promotes the reaction [Dopamine results in increased activity of CASP3 protein]] (PMID 18194434)
- tanespimycin promotes the reaction [Dopamine results in increased activity of CASP3 protein] (PMID 18194434)
- tanespimycin results in increased expression of and results in decreased phosphorylation of MAPK1 protein (PMID 22810956)
- tanespimycin results in increased expression of and results in decreased phosphorylation of MAPK3 protein (PMID 22810956)
- Quercetin inhibits the reaction [tanespimycin results in decreased expression of NOS2 mRNA] (PMID 11835313)

Effects on cell and tissue processes:
- SH-6 compound promotes the reaction [tanespimycin promotes the reaction [Dopamine results in increased apoptotic process]], in Cells, Cultured, Neuroglia (PMID 18194434)
- tanespimycin promotes the reaction [Dopamine results in increased apoptotic process], in Cells, Cultured, Neuroglia (PMID 18194434)
- tanespimycin results in increased cell death, in Cells, Cultured, Neuroglia (PMID 18194434)
- tanespimycin results in decreased cellular metabolic process, in Bile Ducts, Cell Line, Tumor (PMID 22810956)
- [tanespimycin results in increased negative regulation of mitotic cell cycle] which results in increased G2/M transition of mitotic cell cycle, in Bile Ducts, Cell Line, Tumor (PMID 22810956)
- tanespimycin results in increased negative regulation of mitotic cell cycle, in Bile Ducts, Cell Line, Tumor (PMID 22810956)
- tanespimycin inhibits the reaction [sodium bisulfide inhibits the reaction [cobaltous chloride results in increased positive regulation of apoptotic process]], in Myocytes, Cardiac, Cell Line (PMID 21519787)
- tanespimycin promotes the reaction [cobaltous chloride results in increased positive regulation of apoptotic process], in Myocytes, Cardiac, Cell Line (PMID 21519787)
- tanespimycin inhibits the reaction [sodium bisulfide inhibits the reaction [cobaltous chloride results in decreased positive regulation of ATP-dependent activity]], in Myocytes, Cardiac, Cell Line (PMID 21519787)
- tanespimycin inhibits the reaction [cobaltous chloride inhibits the reaction [[Biological Products deficiency co-treated with Glucose deficiency] results in increased positive regulation of cell death]], in Myocytes, Cardiac, Cell Line (PMID 22922826)
- tanespimycin promotes the reaction [[Biological Products deficiency co-treated with Glucose deficiency] results in increased positive regulation of cell death], in Myocytes, Cardiac, Cell Line (PMID 22922826)
- tanespimycin inhibits the reaction [cobaltous chloride inhibits the reaction [[Biological Products deficiency co-treated with Glucose deficiency] results in decreased positive regulation of mitochondrial membrane potential]], in Myocytes, Cardiac, Cell Line (PMID 22922826)
- tanespimycin inhibits the reaction [sodium bisulfide inhibits the reaction [cobaltous chloride results in decreased positive regulation of mitochondrial membrane potential]], in Myocytes, Cardiac, Cell Line (PMID 21519787)
- tanespimycin inhibits the reaction [cobaltous chloride inhibits the reaction [[Biological Products deficiency co-treated with Glucose deficiency] results in increased positive regulation of reactive oxygen species biosynthetic process]], in Myocytes, Cardiac, Cell Line (PMID 22922826)
- tanespimycin inhibits the reaction [sodium bisulfide inhibits the reaction [cobaltous chloride results in increased positive regulation of reactive oxygen species biosynthetic process]], in Myocytes, Cardiac, Cell Line (PMID 21519787)
